Pathway figure: Endothelial cell activation is attenuated by everolimus via transcriptional and post-transcriptional regulatory mechanisms after drug-eluting coronary stenting
Paper: Endothelial cell activation is attenuated by everolimus via transcriptional and post-transcriptional regulatory mechanisms after drug-eluting coronary stenting. Zsolt Fejes, et al. PLoS One. 2018;13(6):e0197890. PMC5995375, F8
Automatic matches of the figure's words to Homo sapiens gene names (unchecked): VCAM1, TNF, SELE

Caption: Everolimus decreases EC activation via suppressing the NF-κB pathway with decreased p65 translocation into cell nuclei causing the modulation of E-selectin and VCAM-1 expression as well as miR-181b level at transcriptional and post-transcriptional level, respectively. EC: endothelial cell, TNF-α: tumor necrosis factor alpha, SELE: E-selectin, VCAM-1: vascular cell adhesion molecule-1, RISC: RNA-induced silencing complex.
